SCMH1 (sex comb on midleg homolog 1 (Drosophila))
Signalling relations curated in SPIKE. Organism: Homo sapiens.

- Interacts with: SCMH1 (Y2H) [PMID 16169070]; SCMH1 (Y2H) [PMID 16169070]; TMEM11 (Y2H) [PMID 17145710]; LYPLA2 (IP) [PMID 16169070, 16713569]; MOB4 (IP) [PMID 16169070, 16713569]; POLR2M (IP) [PMID 16713569]; TOB1 (IP) [PMID 16169070, 16713569]; UBQLN4 (IP) [PMID 16713569]; HK1 (IP) [PMID 16169070, 16713569]; PHC2 (IP) [PMID 16169070, 16713569]; GCOM1 (Y2H) [PMID 16169070]; GMNN (IP) [PMID 16713569]